Norethindrone
Homo sapiens, Comparative Toxicogenomics Database, MeSH D009640

Norethindrone results in increased expression of mRNA:
- GREB1, MYBL1, SGK1 (PMID 33405908)
- ABCB1 (PMID 15290871)
- VEGFA (PMID 17010073)

Norethindrone results in decreased activity of protein:
- AKR1C1, AKR1C3 (PMID 21182831)
- ABCB11 (PMID 20829430)

Norethindrone results in increased secretion of protein:
- BGLAP (PMID 8053399)

Norethindrone results in increased activity of protein:
- FASN (PMID 15870863)

Norethindrone results in increased phosphorylation of protein:
- H2AX (PMID 15905198)

Norethindrone results in decreased expression of protein:
- MAPT (PMID 16930453)

Norethindrone results in increased expression of mRNA alternative form:
- VEGFA (PMID 17010073)

Interactions in context:
- Norethindrone inhibits the reaction [[Dexamethasone co-treated with Rosiglitazone co-treated with 1-Methyl-3-isobutylxanthine co-treated with INS protein] results in increased expression of and results in increased secretion of ADIPOQ protein] (PMID 29782964)
- Norethindrone binds to and results in decreased activity of AR protein (PMID 25752796)
- Norethindrone binds to and results in increased activity of AR protein (PMID 25752796, 33049310)
- ESR1 protein affects the reaction [Norethindrone results in increased expression of GREB1 mRNA] (PMID 33405908)
- ESR1 protein affects the reaction [Norethindrone results in increased expression of SGK1 mRNA] (PMID 33405908)
- Norethindrone binds to and results in increased activity of ESR1 protein (PMID 25012808, 25752796, 33049310)
- Norethindrone binds to and results in increased activity of ESR2 protein (PMID 25752796, 33049310)
- [Ethinyl Estradiol binds to Norethindrone] which results in increased expression of F10 protein (PMID 14561536)
- [Ethinyl Estradiol binds to Norethindrone] which results in increased expression of F7 protein (PMID 14561536)
- Norethindrone inhibits the reaction [[Dexamethasone co-treated with Rosiglitazone co-treated with 1-Methyl-3-isobutylxanthine co-treated with INS protein] results in increased expression of FABP4 protein] (PMID 29782964)
- [Ethinyl Estradiol co-treated with Norethindrone] results in increased expression of [FGA protein binds to FGB protein binds to FGG protein] (PMID 14561536)
- Fulvestrant inhibits the reaction [Norethindrone results in increased expression of GREB1 mRNA] (PMID 33405908)
- Fulvestrant inhibits the reaction [Norethindrone results in increased expression of MYBL1 mRNA] (PMID 33405908)
- Norethindrone binds to and results in increased activity of NR1I2 protein (PMID 33049310)
- Norethindrone binds to and results in increased activity of PGR protein (PMID 15189034, 25752796)
- [Ethinyl Estradiol binds to Norethindrone] which results in increased expression of PLG protein (PMID 14561536)
- [Ethinyl Estradiol binds to Norethindrone] which results in increased expression of PROC protein (PMID 14561536)
- [Ethinyl Estradiol binds to Norethindrone] which results in decreased expression of SERPINC1 protein (PMID 14561536)
- [Ethinyl Estradiol binds to Norethindrone] which results in decreased expression of SERPINE1 protein (PMID 14561536)
- Fulvestrant inhibits the reaction [Norethindrone results in increased expression of SGK1 mRNA] (PMID 33405908)
- Norethindrone inhibits the reaction [SLC22A2 protein results in increased uptake of 4-(4-dimethylaminostyryl)-1-methylpyridinium] (PMID 21599003)
- Norethindrone binds to and results in decreased activity of THRA protein (PMID 33049310)
- Norethindrone binds to and results in increased activity of THRB protein (PMID 33049310)
- Norethindrone results in increased expression of and results in increased activity of TP53 protein (PMID 15905198)

Effects on cell and tissue processes:
- [Norethindrone co-treated with Tretinoin] results in increased cell death, in Lung, Cell Line, Tumor (PMID 26498558)
- Norethindrone results in increased cell differentiation, in Cell Line, Tumor (PMID 8053399)
- Norethindrone results in increased cell population proliferation, in Cell Line, Tumor (PMID 8053399)
- Norethindrone results in increased DNA catabolic process, in Cell Line, Tumor (PMID 15905198)
- Norethindrone results in decreased mitotic cell cycle, in Breast, Cell Line, Tumor (PMID 3166028)
- [Norethindrone co-treated with Rosiglitazone co-treated with 1-Methyl-3-isobutylxanthine co-treated with INS protein] results in increased negative regulation of fat cell differentiation, in Subcutaneous Fat, Stem Cells, Cells, Cultured (PMID 29782964)
- [Norethindrone co-treated with Rosiglitazone co-treated with 1-Methyl-3-isobutylxanthine co-treated with INS protein] results in increased positive regulation of lipid storage, in Subcutaneous Fat, Stem Cells, Cells, Cultured (PMID 29782964)
- Norethindrone inhibits the reaction [[Dexamethasone co-treated with Rosiglitazone co-treated with 1-Methyl-3-isobutylxanthine co-treated with INS protein] results in increased positive regulation of lipid storage], in Subcutaneous Fat, Stem Cells, Cells, Cultured (PMID 29782964)
- [Norethindrone co-treated with Testosterone] results in decreased spermatogenesis, in Testis (PMID 15535423)
